2310036O22Rik: innate immunity interactions
Curated in InnateDB. Organism: Mus musculus.

- Complex of 291 interactors (physical association; G3bp1 rna, Mug1 rna, Sepsecs rna, Kif24 rna, Rtn3 rna, Tmem210 rna, Bpifb5 rna, Bcas1 rna, Mamld1 rna, 4933411K16Rik rna, Mfge8 rna, Tead3 rna, Cope rna, P4htm rna, Dnttip1 rna, Rab11fip2 rna, Dnajc10 rna, Src rna, Fbxo28 rna, Fstl4 rna, Mrpl15 rna, Zc3h10 rna, Mob3b rna, Mt4 rna, Bdkrb1 rna, Hmox1 rna, 6030452D12Rik rna, Ubr3 rna, Ikbke rna, Ctnna1 rna, Dcaf7 rna, Kndc1 rna, Camk1g rna, Dcaf5 rna, Hira rna, Ranbp2 rna, Kpnb1 rna, Mink1 rna, BC025446 rna, 1700019G17Rik rna, Ddx17 rna, Taar9 rna, Pgf rna, Mapk8ip2 rna, Rps2 rna, Slc25a4 rna, Chid1 rna, Slc25a1 rna, Pycrl rna, Tmprss3 rna, Gm6460 rna, Draxin rna, Tnxb rna, Fus rna, Rangap1 rna, Stk17b rna, Gtpbp6 rna, Fgfr4 rna, Miox rna, 2310061C15Rik rna, Tnrc6c rna, Nlrc5 rna, Epn1 rna, Dlst rna, Neu1 rna, Asb13 rna, Rere rna, Luc7l2 rna, Srsf1 rna, Ccnc rna, Ebf4 rna, Chd4 rna, Mknk2 rna, Hadh rna, Scarf2 rna, 2310036O22Rik rna, Acsf2 rna, Cxcr4 rna, Ddi2 rna, Mtch2 rna, Zfp692 rna, Ifngr2 rna, March6 rna, Rundc3a rna, Snhg3 rna, Kpna2 rna, Sox15 rna, BC005537 rna, Hdac10 rna, Pcsk7 rna, Npm3 rna, Pfkl rna, Gabarap rna, Serpina10 rna, Ddx51 rna, Sdk2 rna, Csnk1g2 rna, Pi4ka rna, Rnf115 rna, Sumo3 rna, Gnpat rna, Masp2 rna, Tbrg4 rna, Vamp2 rna, Sdf2l1 rna, Alg9 rna, Cth rna, Parvg rna, Tssk5 rna, Sh3rf1 rna, Zranb2 rna, Sec24c rna, Recql5 rna, Psmd6 rna, Parl rna, Rsl24d1 rna, Rnf5 rna, Mdn1 rna, Rab4b rna, Rexo1 rna, Thumpd3 rna, Atp13a2 rna, Pou2af1 rna, Timm23 rna, Chd3 rna, Tmbim6 rna, Ifrd2 rna, Srsf5 rna, Gnas rna, Smg5 rna, Hnrnpab rna, Mal rna, Pex19 rna, Srpr rna, Rnf4 rna, Olfr1163 rna, Traf2 rna, Bap1 rna, Aspa rna, Shisa5 rna, Acaca rna, Ddx50 rna, Olfr684 rna, Rbx1 rna, Coq6 rna, Dtnb rna, Eif4g1 rna, Morc2a rna, Opn5 rna, Anapc2 rna, Lrrc33 rna, Rabggtb rna, Pdia6 rna, Tcf3 rna, Glt8d1 rna, Wdr61 rna, Inhbb rna, Adnp2 rna, Ilf3 rna, Ubp1 rna, Ranbp3 rna, R3hdm1 rna, Mcm7 rna, Xrn2 rna, Hiat1 rna, Mcm4 rna, Pa2g4 rna, P2rx4 rna, Dand5 rna, Slc29a1 rna, Elovl1 rna, Ccna2 rna, Rbm38 rna, Dtymk rna, Appbp2 rna, ORF61 rna, Mef2d rna, Mkrn1 rna, Tkt rna, Ddx49 rna, Dgkz rna, Amy1 rna, Nat10 rna, Ankzf1 rna, Cabin1 rna, Ptp4a2 rna, Lactb2 rna, Pml rna, Imp3 rna, Polr2d rna, Bst2 rna, Emd rna, 2010204K13Rik rna, D4Wsu53e rna, Lrrc71 rna, Rcl1 rna, Arhgap23 rna, Ahcy rna, Bhlhe40 rna, Cyb5r1 rna, Bag3 rna, Ivns1abp rna, Lphn1 rna, Ak2 rna, Spcs3 rna, Tug1 rna, Nedd8 rna, B4galt1 rna, Pitpnm2 rna, 2410001C21Rik rna, Actc1 rna, Rasal1 rna, Rnf123 rna, TDPOZ1 rna, 1300001I01Rik rna, Xrcc6bp1 rna, Rer1 rna, Cyb5b rna, Pcnp rna, Stmn1 rna, Nup62 rna, Gna11 rna, Ncapd2 rna, Dpp7 rna, Vipas39 rna, Arfgap1 rna, Cd72 rna, Mll2 rna, Klhdc2 rna, Mll3 rna, Rmnd1 rna, 2810008D09Rik rna, Wdr77 rna, Slc35c2 rna, Tlk2 rna, Pdcd6 rna, Irf3 rna, Rgl2 rna, Rrnad1 rna, Clk1 rna, BC005624 rna, Zcchc17 rna, Fermt3 rna, Dync1li1 rna, Ing4 rna, Ace rna, Mettl22 rna, Tef rna, Dnaja3 rna, Pafah1b3 rna, Pdcd11 rna, Atp2a1 rna, Sall1 rna, Ctsa rna, Atg4d rna, Rbm6 rna, Slc25a12 rna, Psmb7 rna, Dctn2 rna, Ino80 rna, Chtop rna, Fbxl3 rna, Bmi1 rna, Csnk1d rna, Arl1 rna, Clcn4-2 rna, Tuba3a rna, Oxct1 rna, Trim25 rna, Tbc1d23 rna, Pnp rna, Mbtd1 rna, Trim11 rna, Akt3 rna, Kif1c rna, Prpsap1 rna, Smap2 rna, Larp1 rna, Olfr456 rna, Supt4h1 rna, Spata2 rna, Uhrf1bp1l rna, Sae1 rna). rna immunoprecipitation, B cell, spleen, PMID 23553835